Organism: Escherichia coli K-12
Cofactors: Magnesium
EC: 3.1.3.12

## Function
Involved in catalytic activity. Removes the phosphate from trehalose 6-phosphate to produce free trehalose.

## Reactions catalysed
Trehalose 6-phosphate + Water => Phosphate + α,α-trehalose
α,α-Trehalose 6-phosphate + Water => α,α-trehalose + Phosphate

Enzyme or complex:  trehalose-6-phosphate phosphatase (Trehalose-phosphate phosphatase, otsB, UniProt P31678)